Pathway figure: KRAS G12C–mutant cancer cells restore MAPK pathway signaling following selective G12C inhibition through RTK-mediated activation of wild-type RAS
Paper: Overcoming Adaptive Resistance to KRAS Inhibitors Through Vertical Pathway Targeting. Rona Yaeger, et al. Clin Cancer Res. ;26(7):1538-1540. PMC7453631, F1

Caption: KRAS G12C–mutant cancer cells restore MAPK pathway signaling following selective G12C inhibition through RTK-mediated activation of wild-type RAS. A, In KRAS G12C–mutant cancer cells, RTK activation is suppressed by ERK-mediated–negative feedback. B, Treatment of KRAS G12C–mutant cells with the covalent G12C inhibitor ARS-1620 results in a release of upstream feedback inhibition of RTKs on the cell surface, which bypass KRAS G12C inhibition by activating wild-type RAS. This results in a rebound in MAPK pathway signaling. C, Cotreatment of cells with a SHP2 inhibitor can prevent RTK-mediated activation of wild-type RAS resulting in more durable MAPK pathway inhibition. D, While cotreatment with a MEK inhibitor can also prevent rebound in MAPK pathway signaling, the resulting relief of negative feedback inhibition of RTKs and RAS can lead to activation of parallel oncogenic pathways such as the PI3K/AKT pathway.
